Dermatophagoides pteronyssinus antigen p 1
Mus musculus, Comparative Toxicogenomics Database, MeSH C451162

Dermatophagoides pteronyssinus antigen p 1 results in increased expression of protein:
- Ifng, Il2, Il4 (PMID 15588918)
